Organism: Escherichia coli K-12 MG1655
Location: Cell inner membrane; Multi-pass membrane protein
General function: Carbohydrate transport and metabolism
Specific function: Translocates 4-amino-4-deoxy-L-arabinose- phosphoundecaprenol (alpha-L-Ara4N-phosphoundecaprenol) from the cytoplasmic to the periplasmic side of the inner membrane

Pathways:
Cationic antimicrobial peptide (CAMP) resistance (eco01503)

Metabolites:
undecaprenyl phosphate-4-amino-4-deoxy-L-arabinose

Gene Ontology:
Component: cell part; membrane

References:
PMID 9278503, PMID 15919996, PMID 16738553, PMID 8626063, PMID 17928292

Protein: Probable 4-amino-4-deoxy-L-arabinose-phosphoundecaprenol flippase subunit ArnE (arnE, b4544, UniProt Q47377); also called L-Ara4N-phosphoundecaprenol flippase subunit ArnE, Undecaprenyl phosphate-aminoarabinose flippase subunit ArnE